phosphatidylethanolamine ditetradecanoyl (cpd15529) in ModelSEED biochemistry

formula C33H66NO8P, charge 0, mass 635.0

BiGG pe140

Formed in:
- ATP + Myristic acid + 2-Acyl-sn-glycero-3-phosphoethanolamine tetradecanoyl <=> PPi + AMP + phosphatidylethanolamine ditetradecanoyl (rxn07947, EC 2.3.1.40)
- H2O [inside] + ATP [inside] + phosphatidylethanolamine ditetradecanoyl [inside] => ADP [inside] + Phosphate [inside] + H+ [inside] + phosphatidylethanolamine ditetradecanoyl [outside] (rxn09074)
- 2 H+ + phosphatidylserine ditetradecanoyl <=> CO2 + phosphatidylethanolamine ditetradecanoyl (rxn09198, EC 4.1.1.65)
Consumed in:
- H2O + phosphatidylethanolamine ditetradecanoyl <=> H+ + Myristic acid + 2-Acyl-sn-glycero-3-phosphoethanolamine tetradecanoyl (rxn09131, EC 3.1.1.32)
- H2O + phosphatidylethanolamine ditetradecanoyl <=> H+ + Myristic acid + 1-Acyl-sn-glycero-3-phosphoethanolamine tetradecanoyl (rxn09152, EC 3.1.1.4)
- 0.01816 phosphatidylethanolamine ditetradecanoyl + 0.07327 phosphatidylethanolamine dihexadecanoyl + 0.02483 phosphatidylethanolamine dioctadecanoyl + 0.005699 Phosphatidylglycerol ditetradecanoyl + 0.02308 Phosphatidylglycerol dihexadecanoyl + 0.007846 Phosphatidylglycerol dioctadecanoyl + 0.05369 Diisoheptadecanoylphosphatidylethanolamine + 0.1262 Dianteisoheptadecanoylphosphatidylethanolamine + 0.008684 Diisotetradecanoylphosphatidylethanolamine + 0.1459 Diisopentadecanoylphosphatidylethanolamine + 0.2473 Dianteisopentadecanoylphosphatidylethanolamine + 0.0341 Diisohexadecanoylphosphatidylethanolamine + 0.008709 Triglucosyl-1,2 dipalmitoylglycerol + 0.002095 Triglucosyl-1,2 dimyristoylglycerol + 0.003029 Triglucosyl-1,2 distearoylglycerol + 0.006468 Triglucosyl-1,2 diisoheptadecanoylglycerol + 0.0152 Triglucosyl-1,2 dianteisoheptadecanoylglycerol + 0.001002 Triglucosyl-1,2 diisotetradecanoylglycerol + 0.0171 Triglucosyl-1,2 diisopentadecanoylglycerol + 0.02897 Triglucosyl-1,2 dianteisopentadecanoylglycerol + 0.004053 Triglucosyl-1,2 diisohexadecanoylglycerol + 0.01694 Diisoheptadecanoylphosphatidylglycerol + 0.03982 Dianteisoheptadecanoylphosphatidylglycerol + 0.002726 Diisotetradecanoylphosphatidylglycerol + 0.04589 Diisopentadecanoylphosphatidylglycerol + 0.07776 Dianteisopentadecanoylphosphatidylglycerol + 0.01074 Diisohexadecanoylphosphatidylglycerol + 0.01447 Diglucosyl-1,2 dipalmitoylglycerol + 0.003517 Diglucosyl-1,2 dimyristoylglycerol + 0.004989 Diglucosyl-1,2 distearoylglycerol + 0.0107 Diglucosyl-1,2 diisoheptadecanoylglycerol + 0.02515 Diglucosyl-1,2 dianteisoheptadecanoylglycerol + 0.001682 Diglucosyl-1,2 diisotetradecanoylglycerol + 0.02855 Diglucosyl-1,2 diisopentadecanoylglycerol + 0.04838 Diglucosyl-1,2 dianteisopentadecanoylglycerol + 0.006735 Diglucosyl-1,2 diisohexadecanoylglycerol + 0.01119 Monoglucosyl-1,2 dipalmitoylglycerol + 0.00276 Monoglucosyl-1,2 dimyristoylglycerol + 0.003807 Monoglucosyl-1,2 distearoylglycerol + 0.008216 Monoglucosyl-1,2 diisoheptadecanoylglycerol + 0.01931 Monoglucosyl-1,2 dianteisoheptadecanoylglycerol + 0.00132 Monoglucosyl-1,2 diisotetradecanoylglycerol + 0.02224 Monoglucosyl-1,2 diisopentadecanoylglycerol + 0.03768 Monoglucosyl-1,2 dianteisopentadecanoylglycerol + 0.005208 Monoglucosyl-1,2 diisohexadecanoylglycerol + 0.002845 Palmitoyllysylphophatidylglycerol + 0.0006934 Myristoyllysylphophatidylglycerol + 0.0009777 Stearoyllysylphophatidylglycerol + 0.0021 Isoheptadecanoyllysylphophatidylglycerol + 0.004935 Anteisoheptadecanoyllysylphophatidylglycerol + 0.0003316 Isotetradecanoyllysylphophatidylglycerol + 0.005621 Isopentadecanoyllysylphophatidylglycerol + 0.009523 Anteisopentadecanoyllysylphophatidylglycerol + 0.001324 Isohexadecanoyllysylphophatidylglycerol + 0.0005977 Palmitoylcardiolipin (B. subtilis) + 0.0001484 Myristoylcardiolipin (B. subtilis) + 0.0002022 Stearoylcardiolipin (B. subtilis) + 0.0004375 Isoheptadecanoylcardiolipin (B. subtilis) + 0.001028 Anteisoheptadecanoylcardiolipin (B. subtilis) + 0.001192 Isopentadecanoylcardiolipin (B. subtilis) + 0.002019 Anteisopentadecanoylcardiolipin (B. subtilis) + 0.0002781 Isohexadecanoylcardiolipin (B. subtilis) <=> Lipid composition of B. subtilis (rxn10201)
- 6.06e-05 phosphatidylethanolamine ditetradecanoyl + 5.57e-05 phosphatidylethanolamine dihexadecanoyl + 5.15e-05 phosphatidylethanolamine dioctadecanoyl + 5.78e-05 Phosphatidylglycerol ditetradecanoyl + 5.33e-05 Phosphatidylglycerol dihexadecanoyl + 4.95e-05 Phosphatidylglycerol dioctadecanoyl + 5.35e-05 Diisoheptadecanoylphosphatidylethanolamine + 5.35e-05 Dianteisoheptadecanoylphosphatidylethanolamine + 6.06e-05 Diisotetradecanoylphosphatidylethanolamine + 5.8e-05 Diisopentadecanoylphosphatidylethanolamine + 5.8e-05 Dianteisopentadecanoylphosphatidylethanolamine + 5.57e-05 Diisohexadecanoylphosphatidylethanolamine + 5.14e-05 Diisoheptadecanoylphosphatidylglycerol + 5.14e-05 Dianteisoheptadecanoylphosphatidylglycerol + 5.78e-05 Diisotetradecanoylphosphatidylglycerol + 5.55e-05 Diisopentadecanoylphosphatidylglycerol + 5.55e-05 Dianteisopentadecanoylphosphatidylglycerol + 5.33e-05 Diisohexadecanoylphosphatidylglycerol + 2.85e-05 Palmitoylcardiolipin (B. subtilis) + 3.11e-05 Myristoylcardiolipin (B. subtilis) + 2.63e-05 Stearoylcardiolipin (B. subtilis) + 2.74e-05 Isoheptadecanoylcardiolipin (B. subtilis) + 2.74e-05 Anteisoheptadecanoylcardiolipin (B. subtilis) + 2.97e-05 Isopentadecanoylcardiolipin (B. subtilis) + 2.97e-05 Anteisopentadecanoylcardiolipin (B. subtilis) + 2.85e-05 Isohexadecanoylcardiolipin (B. subtilis) <=> Generic lipid content (rxn11921)
- 0.0005249 phosphatidylethanolamine ditetradecanoyl + 0.0004824 phosphatidylethanolamine dihexadecanoyl + 0.0004462 phosphatidylethanolamine dioctadecanoyl <=> Unbranched phosphatidylethanolamine (rxn12465)